# Exon junction core complex, MAGOH variant
Organism: Homo sapiens
Complex Portal accession: CPX-1941
Also called: EJC; exon-exon junction complex
Assembly: Heterotetramer

Plays a role in translation, surveillance and localization of the maturing mRNA molecules. Deposited by spliceosomes at a conserved position of a pre-messenger RNA strand located upstream of exon junctions formed during RNA splicing. The EJC remains stably bound at this position as the mature messenger ribonucleoprotein particle is exported to the cytoplasm, potentially promoting export through its close association with the TREX complex. Binds RNA primarily through EIF4A3, a sequence-independent DEAD box protein that grasps RNA stably only when associated with its partners, RBM8A/Y14 and MAGOH which inhibit the DEAD-box protein EIF4A3 ATPase activity, trapping the ATP-bound EJC core onto spliced mRNA in a stable conformation. The EJC core serves as a binding platform for additional factors which together then interface with numerous machineries controlling mRNA export, translation, and decay. Discriminates between premature and normal translation termination events by providing architectural information regarding the position of (former) introns. When translation terminates on an mRNA upstream of at least one EJC, UPF3 (Q9H1J1/Q9BZI7) and its cofactors UPF1 (Q9H1J1) and UPF2 (Q9HAU5) orchestrate a series of events that destabilize the message by a process known as nonsense-mediated mRNA decay (NMD). Also enhances translation of newly synthesized mRNAs through interactions between POLDIP3 (Q9BY77) and activated S6-kinase.

Properties: The EJC structure resembles an L-shaped molecule structurally divided into two binary complexes EIF4A3-Btz at the base of the assembly and MAGOH-RBM8A arranged almost perpendicularly to it. The alpha-helical surface of MAGOH interacts with the beta-sheet surface of the RNA binding domain of RBM8A. The domain organization of EIF4A3 is typical of the DEAD-box family of proteins, with two RecA-like domains that are arranged to form a deep interdomain cleft where ATP binds. Single-stranded RNA binds with an overall bent conformation in a shallow cleft across the two RecA-like domains and is flanked on one side by Btz. Btz extends with two separate stretches over both domains of EIF4A3 and also contacts MAGOH. The MAGOH-RBM8A heterodimer interacts mainly with domain 2 of EIF4A3 but also docks into the interdomain cleft.

Gene Ontology: exon-exon junction complex (GO:0035145); single-stranded RNA binding (GO:0003727); regulation of nuclear-transcribed mRNA catabolic process, nonsense-mediated decay (GO:2000622); ATP binding (GO:0005524); mRNA export from nucleus (GO:0006406)

Components:
1. CASC3 (Protein CASC3, UniProt O15234), 1 copy
2. EIF4A3 (Eukaryotic initiation factor 4A-III, UniProt P38919), 1 copy
3. MAGOH (Protein mago nashi homolog, UniProt P61326), 1 copy
4. RBM8A (RNA-binding protein 8A, UniProt Q9Y5S9), 1 copy

PDB structures: 2HYI, 2J0Q, 2j0s, 2j0u, 1p27, 3ex7
Evidence: physical interaction evidence used in manual assertion (ECO:0000353); intact:EBI-1008298
References: PMID 21289489, PMID 18164611, PMID 16923391, PMID 11532962, PMID 19478851